MNXR204581: reaction in the MetaNetX namespace

Reaction: 3-(4-hydroxyphenyl)pyruvate (MNXM153) + NH4(+) (MNXM729302) = L-dopa (MNXM279)
Mass and charge balanced.
Compounds:
- 3-(4-hydroxyphenyl)pyruvate (MNXM153; chebi:36242), C9H7O4, charge -1, SMILES O=C([O-])C(=O)CC1=CC=C(O)C=C1
- NH4(+) (MNXM729302; chebi:28938), H4N, charge 1, SMILES [H][N+]([H])([H])[H]
- L-dopa (MNXM279; chebi:57504), C9H11NO4, charge 0, SMILES [NH3+][C@@H](CC1=CC=C(O)C(O)=C1)C(=O)[O-]

The same reaction in each source database:
- VMH DHLPHEOR: 2 L-dopa => 2 Ammonium + 2 3-(4-hydroxyphenyl)pyruvate
- VMH DHLPHEORi: 2 L-dopa => 2 Ammonium + 2 3-(4-hydroxyphenyl)pyruvate
